Smarca5 (MGI:MGI:1935129)
GO-CAM causal activity model. Organism: Mus musculus.

Annotated activities:
- Smarca5 acts causally upstream of or within embryo development [mutant phenotype: PMID 16880268]
- Smarca5 acts causally upstream of or within chromatin remodeling [direct assay: PMID 11980720]
- Smarca5 acts causally upstream of or within positive regulation of DNA-templated transcription [author statement supported by traceable reference: PMID 11980720]
- Smarca5 acts causally upstream of or within cellular response to leukemia inhibitory factor [expression pattern: PMID 20439489]
- Smarca5 acts causally upstream of or within chromatin organization [direct assay: PMID 11980720]
Other statements:
- Smarca5 (located in nucleus) [direct assay: PMID 16880268]
- Smarca5 (part of ISWI-type complex (part of testis)) [physical interaction: PMID 22154806]